UPF2: innate immunity interactions
Curated in InnateDB. Organism: Homo sapiens.

- Complex of 5 interactors (physical association). anti bait coimmunoprecipitation, epithelial cell, cervical cancer cell line, PMID 19417104
- Complex of 9 interactors (physical association). anti bait coimmunoprecipitation, epithelial cell, cervical cancer cell line, PMID 19417104